N(6)-methyl-L-lysyl-[histone] (cpd43309) in ModelSEED biochemistry

Formed in:
- S-Adenosyl-L-methionine + L-lysyl-[histone] <=> S-Adenosyl-homocysteine + H+ + N(6)-methyl-L-lysyl-[histone] (rxn48594)
Consumed in:
- S-Adenosyl-L-methionine + N(6)-methyl-L-lysyl-[histone] <=> S-Adenosyl-homocysteine + H+ + N(6),N(6)-dimethyl-L-lysyl-[histone] (rxn49425)